ITGA5 (integrin, alpha 5 (fibronectin receptor, alpha polypeptide))
Signalling relations curated in SPIKE. Organism: Homo sapiens.

- Member of: Integrin, alpha/beta1 (complex); Integrins, alpha (family)
- Upstream: MIR31 inhibits (-) ITGA5. Luciferase activity assay [Valastyan 2009, PMID 19524507]
- Upstream: HHEX regulates (effect not stated) ITGA5 by transcription regulation [Nakagawa 2003, PMID 12588764]
- Interacts with: FN1 [PMID 16457822]; SPP1 (IP) [PMID 16713569]; CD9 (IP) [PMID 16189514]; COL1A1 (IP) [PMID 16189514]; CCN2 [PMID 16457822]; ITGB5 (IP) [PMID 16189514]; ITGB1 [PMID 14681455]